Protein lipoylation via endogenous pathway in Polaromonas sp. (strain JS666 / ATCC BAA-500)

Class: Protein modification

Sub-pathway: protein N(6)-(lipoyl)lysine from octanoyl-[acyl-carrier-protein]
Step 1 of 2: Octanoyltransferase, gene lipB (Bpro_0314), UniProt Q12GR3, EC 2.3.1.181
  octanoyl-[ACP] + L-lysyl-[protein] = N(6)-octanoyl-L-lysyl-[protein] + holo-[ACP] + H(+) [RHEA:17665]
  Location: Cytoplasm
  Evidence for the pathway: by sequence model
